Sdhd (MGI:MGI:1914175)
Organism: Mus musculus
Type: Gene Ontology causal activity model

Annotated activities:
- Sdhd acts causally upstream of or within regulation of catecholamine secretion [mutant phenotype: PMID 15572694]
- Sdhd acts causally upstream of or within cellular response to hypoxia (occurs in type I cell of carotid body) [mutant phenotype: PMID 15572694]
Other statements:
- Sdhd (contributes to succinate dehydrogenase (quinone) activity (occurs in mitochondrion)) [mutant phenotype: PMID 15572694]
- Sdhd (located in mitochondrion (part of brain)) [high throughput direct assay: PMID 14651853]
- Sdhd (located in mitochondrion (part of brown fat)) [direct assay: PMID 19808025]
- Sdhd (located in mitochondrion (part of liver)) [high throughput direct assay: PMID 14651853]
- Sdhd (located in mitochondrion (part of metanephros)) [high throughput direct assay: PMID 14651853]
- Sdhd (located in mitochondrion) [direct assay: PMID 16120479]
- Sdhd (located in mitochondrion) [high throughput direct assay: PMID 18614015]
- Sdhd (located in mitochondrion) [mutant phenotype: PMID 15572694]